Metabolomic Analysis Reveals the Mechanisms of Hepatotoxicity Induced by Aflatoxin M1 and Ochratoxin A
Metabolomic Analysis Reveals the Mechanisms of Hepatotoxicity Induced by Aflatoxin M1 and Ochratoxin A. Ya-Nan Gao, et al. Toxins (Basel). 2022 Feb;14(2):141. PMC8880135, F5a

Metabolite integrated metabolic pathway analysis in serum of mice treated with individual and combined AFM1 and OTA. (A) DMSO vs. AFM1, (B) DMSO vs. OTA, (C) DMSO vs. AFM1+OTA and (D) the number of changed metabolites in different mycotoxins treatment. Red represents the upregulated metabolites and green represents the downregulated metabolites with criterion of FC > 1.50, and p < 0.05.

Automatic matches of the figure's words to Homo sapiens gene names (unchecked): ACE, SLC38A3, AN, LIAS, STAG1, B3GNT2
